# EIF3F (eukaryotic translation initiation factor 3 subunit F)

Organism: Homo sapiens
Source: PhosphoSitePlus regulatory sites

Modified sites with a known effect (2):
- S46 phosphorylation: PAAAPASsSDPAAAA | process: transcription, altered | PMID 12446680
- T119 phosphorylation: GAARVIGtLLGTVDK | domain JAB | function: molecular association, regulation | process: translation, altered; apoptosis, induced | protein binding: eIF3-eta (induced) | PMID 19245811

Protein type: EC 3.4.19.12; Translation; Translation initiation
UniProt: O00303
